Equation: L-xylulose + ATP = L-xylulose 5-phosphate + ADP + H(+)
Left side:
- L-xylulose: CHEBI:17399; formula C5H10O5, charge 0; SMILES O=C(CO)[C@H](O)[C@@H](O)CO
- ATP [ATP(4−)]: CHEBI:30616; formula C10H12N5O13P3, charge -4; SMILES Nc1ncnc2c1ncn2[C@@H]1O[C@H](COP(=O)([O-])OP(=O)([O-])OP(=O)([O-])[O-])[C@@H](O)[C@H]1O
Right side:
- L-xylulose 5-phosphate [L-xylulose 5-phosphate(2−)]: CHEBI:57829; formula C5H9O8P, charge -2; SMILES O=C(CO)[C@H](O)[C@@H](O)COP(=O)([O-])[O-]
- ADP [ADP(3−)]: CHEBI:456216; formula C10H12N5O10P2, charge -3; SMILES Nc1ncnc2c1ncn2[C@@H]1O[C@H](COP(=O)([O-])OP(=O)([O-])[O-])[C@@H](O)[C@H]1O
- H(+) [hydron]: CHEBI:15378; formula H, charge 1; SMILES [H+]
Reaction SMILES (left to right): O=C(CO)[C@H](O)[C@@H](O)CO.NC1=NC=NC2=C1N=CN2[C@@H]1O[C@H](COP(=O)([O-])OP(=O)([O-])OP(=O)([O-])[O-])[C@@H](O)[C@H]1O>>O=C(CO)[C@H](O)[C@@H](O)COP(=O)([O-])[O-].NC1=NC=NC2=C1N=CN2[C@@H]1O[C@H](COP(=O)([O-])OP(=O)([O-])[O-])[C@@H](O)[C@H]1O.[H+]
Status: approved, chemically balanced.

Enzymes curated in Swiss-Prot (3 proteins, 3 organisms):
- Escherichia coli (strain K12): lyx (P37677; physiological direction left-to-right; experimental; PMID:11741871, PMID:7961955)
- Haemophilus influenzae (strain ATCC 51907 / DSM 11121 / KW20 / Rd): lyx (P44991)
- Pasteurella multocida (strain Pm70): lyx (P57928)

Literature: PMID:7961955, PMID:13861293

Enzyme classification: EC 2.7.1.53, L-xylulokinase
Gene Ontology function: GO:0008744 L-xylulokinase activity
Cross-references: EcoCyc LYXK-RXN; MetaCyc LYXK-RXN; KEGG R01901
Rhea entry RHEA:18869.
